HOXC8: pathway-derived functional interactions
Reactome functional interaction network. Organism: Homo sapiens.

HOXC8 acts on [expression control] TNFRSF11B.
HOXC8 acts on and is inhibited (-) by [activation, inhibition] BHLHE22, FOXF1, PRDM8.
HOXC8 is acted on by [expression control] SUZ12.
HOXC8 is functionally linked, without direction, to [same complex, same reaction, shared input] ILF3.
HOXC8 is functionally linked, without direction, to [same reaction] HEYL, SNAI1, SP1, ZEB2.